Faim2 (MGI:MGI:1919643)
GO-CAM causal activity model. Organism: Mus musculus.

Annotated activities:
- Faim2 acts causally upstream of or within response to ischemia (occurs in CNS neuron (sensu Vertebrata)) [mutant phenotype: PMID 21209208]
- Faim2 acts causally upstream of or within negative regulation of apoptotic signaling pathway [mutant phenotype: PMID 21209208]
- Faim2 acts causally upstream of or within negative regulation of extrinsic apoptotic signaling pathway via death domain receptors (occurs in neuroblast (sensu Vertebrata)) [sequence orthology: PMID 26582200]
- Faim2 acts causally upstream of or within negative regulation of neuron apoptotic process [mutant phenotype: PMID 21209208]
- Faim2 has protein binding; input Bcl2l1 [physical interaction: PMID 26582200]
Other statements:
- Faim2 (located in Golgi apparatus) [direct assay: PMID 26582200]
- Faim2 (located in endoplasmic reticulum) [direct assay: PMID 26582200]
- Faim2 (located in membrane) [direct assay: PMID 26582200]